Automatic matches of the figure's words to Mus musculus gene names (unchecked): Gnpnat1, Pgm3, Ogt, Oga, oh

Caption: The hexosamine biosynthetic pathway (HBP) relies on carbohydrate, amino acid, fatty acid, and nucleotide metabolism in order to produce UDP-GlcNAc which is used by O-GlcNAc Transferase (OGT) to catalyse the addition of an O-GlcNAc moiety onto a serine/threonine residue. O-GlcNAcase (OGA) hydrolyses O-GlcNAc residues. Yellow elements represent a lipid bilayer, whereas the blue, pink, and green elements represent transmembrane transport proteins. Enzyme abbreviations include: PGI (phosphoglucose isomerase), GFAT1 (glutamine-fructose-6-phosphate transaminase 1), GNK (N-acetylglucosamine kinase), GNA1/GNPNA1 (Glucosamine-6-phosphate N-acetyltransferase1), PGM3/AGM1 (phosphoglucomutase 3), UAP/AGX1 (UDP-N-acetylglucosamine pyrophosphorylase 1), MGAT (alpha-1,3-mannosyl-glycoprotein 2-beta-N-acetylglucosaminyltransferase). The red arrows represent the HBP, the black arrows represent any reactions feeding into or deviating from the HBP
Paper: Protein O-GlcNAcylation in reproductive biology and the impact of metabolic disease. Atalie L Scrivener, et al. Hum Reprod Update. 2025;31(5). PMC12405617, F1
Pathway figure: Protein O-GlcNAcylation in reproductive biology and the impact of metabolic disease
